Curated chemical-gene interactions, Comparative Toxicogenomics Database
Organism: organism not stated

Interactions in context:
- the compound binds to and results in increased activity of AGTR2 protein (PMID 16003179, 16025228)

Compound: CGP 42112A (MeSH C060894)
